# Nav1.8 voltage-gated sodium channel complex, SCN2B-SCN3B variant
Organism: Homo sapiens
Complex Portal accession: CPX-8684
Assembly: Heterotrimer

Voltage-gated sodium (Nav) channel required for the initiation and transmission of electrical impulses and carries Na+ inward across an excitable membrane. SCN10A channels are found primarily in the central nervous system.

Properties: The heterotrimeric channel consists of a single pore-forming alpha subunit, a non-covalently linked beta1 or beta3 subunit, and a covalently disulfide-linked beta2 or beta4 subunit. The alpha-subunit has 24 transmembrane segments organized into four domains, each of which contains 6 segments (S1-S6). The first four segments (S1-S4) of each domain form the voltage-sensor domain, and S5, S6 and the pore-loop between them form the central pore through which Na+ ions travel down their electrochemical gradient..The intracellular ends of the four pore-lining S6 helices form an activation gate at the intracellular surface of the membrane whilst the loop connecting domains III and IV forms an inactivation gate.

Gene Ontology: voltage-gated sodium channel complex (GO:0001518); membrane depolarization during action potential (GO:0086010); voltage-gated sodium channel activity (GO:0005248)

Components:
- SCN2B (Sodium channel regulatory subunit beta-2, UniProt O60939), 1 copy
- SCN3B (Sodium channel regulatory subunit beta-3, UniProt Q9NY72), 1 copy
- SCN10A (Sodium channel protein type 10 subunit alpha, UniProt Q9Y5Y9), 1 copy

Disease: Any familial episodic pain syndrome in which the cause of the disease is a mutation in the SCN10A gene [MONDO:0014246].
Rhea reactions: RHEA:34963
Reactome: R-HSA-443632
Evidence: biological system reconstruction evidence based on paralogy evidence used in manual assertion (ECO:0005546)
References: PMID 22473783, PMID 22992729